Organism: Saccharomyces cerevisiae S288C
Source: YHTP2008, clusters from affinity purification and mass spectrometry

Subunits:
MGS1
PCM1

Complex: High-throughput cluster 240